scyllo-Inositol (cpd03669) in ModelSEED biochemistry

formula C6H12O6, charge 0, mass 180.0; SMILES O[C@H]1[C@H](O)[C@@H](O)[C@H](O)[C@@H](O)[C@@H]1O; InChIKey CDAISMWEOUEBRE-CDRYSYESSA-N

Synonyms: (1r,2r,3r,4r,5r,6r)-cyclohexane-1,2,3,4,5,6-hexol; 1,3,5/2,4,6-cyclohexanehexol; Cocositol; Quercinitol; Scyllitol; cyclohexane-1,2,3,4,5,6-hexol; quercinitol; scyllitol

KEGG C06153; MetaCyc CPD-8050; ChEBI 10642

Consumed in:
- NAD + scyllo-Inositol <=> NADH + H+ + 2-Inosose (rxn16800, EC 1.1.1.-, 1.1.1.370)
- NADP + scyllo-Inositol <=> NADPH + H+ + 2-Inosose (rxn16801, EC 1.1.1.-, 1.1.1.371)